# MntR - Listeriaceae

Organism: Listeriaceae
Source: RegPrecise 3
Regulator type: Transcription factor
Regulation mode: repressor
Genomes: Listeria monocytogenes EGD-e (4 genes); Listeria innocua Clip11262 (4 genes); Listeria welshimeri serovar 6b str. SLCC5334 (4 genes); Listeria seeligeri serovar 1/2b str. SLCC3954 (4 genes)
Most common sites: AATGTTTCCCGTAGTAAACTTT, AAAGTTGCTCTAAGGAAACATT, AAAGTTGCATTAAGGAAACATT

Regulated gene orthologs, most conserved first:
- mntB (Manganese ABC transporter, inner membrane permease protein): 4 of 4 genomes (lmo1849, lin1963, lwe1868, lse_1829)
- mntC (Manganese ABC transporter, inner membrane permease protein): 4 of 4 genomes (lmo1848, lin1962, lwe1867, lse_1828)
- mntA (Manganese ABC transporter, inner membrane permease protein): 4 of 4 genomes (lmo1847, lin1961, lwe1866, lse_1827)
- mntH (Manganese transport protein MntH): 4 of 4 genomes (lmo1424, lin1463, lwe1441, lse_1343)

Biological process: Manganese homeostasis
Effector: Manganese ion, (Mn2+)
Regulator family: DtxR
